Loss of Nlp from mitotic centrosomes

Organism: Homo sapiens
Source: Reactome R-HSA-380259

During interphase, Nlp interacts with gamma-tubulin ring complexes (gamma-TuRC), and is thought to contribute to the organization of interphase microtubules (Casenghi et al.,2003). Plk1 is activated at the onset of mitosis and phosphorylates Nlp triggering its displacement from the centrosome (Casenghi et al.,2003). Removal of Nlp appears to contribute to the establishment of a mitotic scaffold with enhanced microtubule nucleation activity.
Evidence (PubMed): 12852856

Part of: Loss of proteins required for interphase microtubule organization from the centrosome

Steps in order:

Reaction 1: Plk1-mediated phosphorylation of Nlp
centrosome + ATP => ADP + centrosome containing phosphorylated Nlp
Compartment: cytosol
Catalysed by: p-T210-PLK1, protein serine/threonine kinase activity (EC 2.7.11.-)
Phosphorylation of NlP by Plk1 regulates the interaction of Nlp with both centrosomes and ?-TuRCs (Casenghi et al., 2003).
Where:
  centrosome = complex of ALMS1, Cep290, Cep57, SSNA1, NINL, DYNLL1, PCM1, CEP250, NEK2, PRKACA, TUBA1A, TUBB4A, DCTN3, TUBA4A, TUBG1, Cep152, OFD1, TUBB4B, FOP (CEP43), YWHAG, Cep192, Cep78, CDK5RAP2, SFI1, AKAP9, Cep72, CSNK1E, NDE1, CCP110, Cep164, CPAP, Cep76, PCNT, Cep41, DYNC1I2, CSNK1D, SDCCAG8, Cep63, Cep131, NEDD1, Clasp1, CDK1, PLK4, PRKAR2B, ODF2, Cep135, DCTN1-2, CETN2, PLK1, MAPRE1, CKAP5, YWHAE, TUBB, DCTN2, HSP90AA1(2-732), HAUS complex, ACTR1A, DYNC1H1, CNTRL, PPP2R1A, PAFAH1B1, Cep70
  HAUS complex = complex of HAUS5, HAUS6, HAUS1, HAUS3, HAUS8, HAUS2, HAUS4, HAUS7
  centrosome containing phosphorylated Nlp = complex of ALMS1, Cep290, Cep57, SSNA1, DYNLL1, PCM1, CEP250, NEK2, PRKACA, TUBA1A, TUBB4A, DCTN3, TUBA4A, TUBG1, Cep152, OFD1, TUBB4B, FOP (CEP43), YWHAG, Cep192, Cep78, CDK5RAP2, SFI1, AKAP9, Cep72, CSNK1E, NDE1, CCP110, Cep164, CPAP, Cep76, PCNT, Cep41, DYNC1I2, CSNK1D, SDCCAG8, Cep63, Cep131, NEDD1, Clasp1, CDK1, PLK4, PRKAR2B, ODF2, p-NINL, Cep135, DCTN1-2, CETN2, PLK1, MAPRE1, CKAP5, YWHAE, TUBB, DCTN2, HSP90AA1(2-732), HAUS complex, ACTR1A, DYNC1H1, CNTRL, PPP2R1A, PAFAH1B1, Cep70
  p-NINL: with phosphorylated residue
  p-T210-PLK1: with O-phospho-L-threonine at 210
Evidence (PubMed): 12852856
Next: step 2

Reaction 2: Dissociation of Phospho-Nlp from the centrosome
centrosome containing phosphorylated Nlp => p-NINL + Nlp-depleted centrosome
Compartment: cytosol
Mitotic activation of Plk1 is required for efficient displacement of Nlp from the centrosome (Casenghi et al., 2003).
Where:
  Nlp-depleted centrosome = complex of ALMS1, Cep290, Cep57, SSNA1, DYNLL1, PCM1, CEP250, NEK2, PRKACA, TUBA1A, TUBB4A, DCTN3, TUBA4A, TUBG1, Cep152, OFD1, TUBB4B, FOP (CEP43), YWHAG, Cep192, Cep78, CDK5RAP2, SFI1, AKAP9, Cep72, CSNK1E, NDE1, CCP110, Cep164, CPAP, Cep76, PCNT, Cep41, DYNC1I2, CSNK1D, SDCCAG8, Cep63, Cep131, NEDD1, Clasp1, CDK1, PLK4, PRKAR2B, ODF2, Cep135, DCTN1-2, CETN2, PLK1, MAPRE1, CKAP5, YWHAE, TUBB, DCTN2, HSP90AA1(2-732), HAUS complex, ACTR1A, DYNC1H1, CNTRL, PPP2R1A, PAFAH1B1, Cep70
Evidence (PubMed): 12852856

Participating genes (69): ACTR1A, AKAP9, ALMS1, CCP110, CDK1, CDK5RAP2, CEP131, CEP135, CEP152, CEP164, CEP192, CEP250, CEP290, CEP41, CEP43, CEP57, CEP63, CEP70, CEP72, CEP76, CEP78, CETN2, CKAP5, CLASP1, CNTRL, CPAP, CSNK1D, CSNK1E, DCTN1, DCTN2, DCTN3, DYNC1H1, DYNC1I2, DYNLL1, HAUS1, HAUS2, HAUS3, HAUS4, HAUS5, HAUS6, HAUS7, HAUS8, HSP90AA1, MAPRE1, NDE1, NEDD1, NEK2, NINL, ODF2, OFD1, PAFAH1B1, PCM1, PCNT, PLK1, PLK4, PPP2R1A, PRKACA, PRKAR2B, SDCCAG8, SFI1, SSNA1, TUBA1A, TUBA4A, TUBB, TUBB4A, TUBB4B, TUBG1, YWHAE, YWHAG